Crmp1 (collapsin response mediator protein 1)
Mus musculus, PhosphoSitePlus regulatory sites

Protein type: Cell development/differentiation; Cytoskeletal; Hydrolase
UniProt: P97427

Modified sites with a known effect (3):
- T509 phosphorylation: PVYEVPAtPKHAAPA | function: phosphorylation | note: S522A KI mice | PMID 29758318
- S522 phosphorylation: PAPSAKSsPSKHQPP | function: phosphorylation | note: S522A KI mice | PMID 29758318
- S524 phosphorylation: PSAKSSPsKHQPPPI | function: phosphorylation | note: S522A KI mice | PMID 29758318
